N'-formylkynurenine
Mus musculus, Comparative Toxicogenomics Database, MeSH C007772

Effects on cell and tissue processes:
- [Doxorubicin affects amino acid metabolic process] which results in increased abundance of N'-formylkynurenine, in Heart (PMID 36100043)
- [aristolochic acid I affects kynurenine metabolic process] which results in decreased abundance of N'-formylkynurenine, in Serum (PMID 39547317)
